Borrerine
KEGG compound C09054

Properties:
  Formula: C16H20N2
  Exact mass: 240.1626
  Mol weight: 240.34

Classification:
  Phytochemical compounds > Alkaloids > Alkaloids derived from tryptophan and anthranilic acid > Indole alkaloids

Cross-references:
  CAS: 51076-19-8
  PubChem: 11246
  KNApSAcK: C00001692
  NIKKAJI: J11.197J
